# TRAP-type transport system small permease protein
KEGG ortholog K21394
Symbol: yiaM

Functional classification
  KEGG Orthology (KO) > Brite Hierarchies > Protein families: signaling and cellular processes > Transporters
  Transporters > Other transporters > Electrochemical potential-driven transporters

Genes in model organisms
  Escherichia coli K-12 MG1655: yiaM

Cross-references
  COG: COG3090
  TC: 2.A.56.1

References
  Plantinga TH et al. Functional characterization of the Escherichia coli K-12 yiaMNO transport protein genes. Mol Membr Biol 21:51-7 (2004) doi:10.1080/09687680310001607369
  Thomas GH et al. Novel ligands for the extracellular solute receptors of two bacterial TRAP transporters. Microbiology 152:187-98 (2006) doi:10.1099/mic.0.28334-0
